Organism: Homo sapiens

Regulation collected from pathway and interaction resources:
1. FOXP3 (Forkhead box protein P3) regulates transcription of [this gene product] [HTRIdb; PMID 20554955]
2. Binding partners, no direction known: CYTH1 [BioGRID, HINT, HPRD, HuRI, IntAct, Lit-BM-17, SPIKE; PMID 11867758, 23469018, 33961781, 12606567, 32296183, 26186194, 17145710]

Intercellular roles and location: intracellular, tight junction

Target: CYTIP
Identifier: O60759
Protein name: Cytohesin-interacting protein